1-deoxy-D-xylulose 5-phosphate biosynthesis in Bradyrhizobium sp. (strain BTAi1 / ATCC BAA-1182)

Class: Metabolic intermediate biosynthesis

Sub-pathway: 1-deoxy-D-xylulose 5-phosphate from D-glyceraldehyde 3-phosphate and pyruvate
Step 1 of 1: 1-deoxy-D-xylulose-5-phosphate synthase, gene dxs (BBta_2479), UniProt A5EEQ0, EC 2.2.1.7
  D-glyceraldehyde 3-phosphate + pyruvate + H(+) = 1-deoxy-D-xylulose 5-phosphate + CO2 [RHEA:12605]
  Cofactors: Mg(2+), thiamine diphosphate
  Evidence for the pathway: by sequence model
